Glycine cleavage system

Organism: Escherichia coli K-12

Subunits
Glycine cleavage system H protein (gcvH, UniProt P0A6T9). Amino acid transport and metabolism. The glycine cleavage system catalyzes the degradation of glycine. The H protein shuttles the methylamine group of glycine from the P protein to the T protein.
Glycine dehydrogenase [decarboxylating] (gcvP, UniProt P33195), EC 1.4.4.2. Involved in glycine dehydrogenase (decarboxylating) activity. The glycine cleavage system catalyzes the degradation of glycine. The P protein binds the alpha-amino group of glycine through its pyridoxal phosphate cofactor; CO(2) is released and the remaining methylamine moiety is then transferred to the lipoamide cofactor of the H protein.
Aminomethyltransferase (gcvT, UniProt P27248), EC 2.1.2.10. Involved in aminomethyltransferase activity. The glycine cleavage system catalyzes the degradation of glycine.
lipoamide dehydrogenase (lpd, UniProt P0A9P0)

Reactions it takes part in
glycine cleavage complex lipoylprotein  => Glycine cleavage system
glycine decarboxylase, PLP-dependent, subunit P of glycine cleavage complex => Glycine cleavage system
aminomethyltransferase => Glycine cleavage system